Ethyl Methanesulfonate
Homo sapiens, Comparative Toxicogenomics Database, MeSH D005020

Ethyl Methanesulfonate results in increased expression of mRNA:
- AAK1, AAMDC, ABCA12, ABCA7, ABCB6, ABCC5, ABHD15, ABHD2, ABHD3, ABHD4, ABHD5, ABITRAM, ACAP2, ACBD3, ACOX1, ACTA2, ACVR2A, ACYP1, ADA, ADAM17, ADGRA2, ADGRD1, ADGRG1, ADIPOR1, AEN, AFF4, AGBL5, AGO4, AGRN, AGTRAP, AHSA2P, AIFM2, AK3, AK9, AKAP8L, AKAP9, AKIP1, AKR1C1, AKR1C2, AKR1D1, ALAS1, ALDH1A3, ALG10B, ALG9, ALOX12B, ALS2, AMZ2, AMZ2P1, ANK1, ANKFN1, ANKRA2, ANKRD13C-DT, ANXA4, AP1M1, AP3M1, APAF1, APBA3, APLF, APOBEC3B, APOBEC3C, APOBEC3G, APOLD1, APPBP2, APTX, ARAP1, ARHGEF39, ARHGEF6, ARID4A, ARID5B, ARIH1, ARK2N, ARL11, ARL8A, ARMCX3, ARRDC3, ASAP1, ASB3, ASPA, ASTN2, ATF3, ATG12, ATG16L2, ATG4D, ATL3, ATP6AP2, ATP6V0D1, ATP6V1D, ATP7A, ATXN3, AVPI1, AXL, AZI2, BACE2, BACH1, BAD, BAIAP2L1, BAK1, BAMBI, BAX, BBC3, BBS1, BBS12, BBS4, BBS7, BBS9, BCAS4, BCL10, BCL2L11, BCLAF3, BDH2, BDNF, BET1, BKGD, BLCAP, BLNK, BLOC1S2, BLOC1S6, BLVRB, BMP2, BMPR2, BOD1L1, BORCS7, BRAP, BRD8, BRIP1, BRMS1L, BROX, BRWD1, BSDC1, BTBD10, BTG1, BTG2, BTN2A1, BUB3, BUD31, C10orf88, LYLDT1, C12orf76, C18orf54, C19orf48P, C1RL, C21orf58, C2CD3, C3orf62, C4orf33, C5orf34, C9orf72, C9orf85, CAMTA1, CAPN7 (PMID 23649840)
- CAPRIN2, CAPS2, CARD16, CARMIL1, CASK, CASP1, CASP10, CASP4, CASP6, CAST, CASTOR3P, CASZ1, CATSPERD, CBFA2T2, CBX4, CBX7, CC2D2A, CCDC117, CCDC136, CCDC15, CCDC174, CCDC186, CCDC28A, CCDC34, CCDC57, CCDC66, CCDC71L, CCDC82, CCDC90B, CCDC92, CCDC93, CCHCR1, CCNB1IP1, CCND3, CCNE2, CCNG1, CCNG2, CCNK, CCP110, CCPG1, CD274, CD70, CD80, CDADC1, CDC42BPA, CDC42EP3, CDC42EP4, CDC6, CDIP1, CDKN1A, CDKN2AIP, CDT1, CEACAM1, CEBPB, CEL, CELSR2, CENPQ, CENPU, CENPW, CEP120, CEP152, CEP19, CEP290, CEP57, CEP57L1, CEP76, CEP85L, CEP95, CERS5, CFAP107, CFAP96, CFLAR, CGGBP1, CGRRF1, CHAC1, CHD9, CHIC2, CHM, CHRNA6, CHST3, CHST7, CILK1, CIMAP1C, CIRBP, CIRSR, CKAP2, CLCA2, CLGN, CLIC2, CLIP4, CLK4, CLN5, CLN8, CLP1, IFT38, CNEP1R1, CNIH4, COG1, COIL, COL2A1, COQ8A, COX19, CPAP, CPEB2, CPEB4, CPNE8, CPSF4, CPXCR1, CREBL2, CREBRF, CROCCP2, CROT, CRYBG2, CSF1, CSGALNACT2, CSNK1G1, CSNK2A2, CSRNP2, CST3, CSTA, CTDSPL2, CTH, CTNND1, CTSV, CTTNBP2NL, CUL9, CXCL11, CXCL9, CXCR2, CYFIP2, CYGB, CYLD, CYP4B1, CYP4F2, CYP4F3, CYSRT1, CYTH2, DCAF5, DCAKD, DCP1B, DCTN5, DCUN1D3, DDB2, DDIT3, DDO, DDR1, DDX11, DDX60, DECR1, DEDD2 (PMID 23649840)
- DEF6, DENND1C, DENND4C, DENR, DERA, DGKA, DHRS2, DHRS4-AS1, DIAPH3, DISP1, DLG5, DNAJB2, DNAJB4, DNAJB5, DNAJB9, DNAJC21, DNAJC5, DNAJC5B, DNAL4, DOCK4, DOP1A, DORIP1, DPF2, DQX1, DRAM1, DRAXIN, DSG3, DSTN, DTL, DTWD1, DTX2, DTX3L, DTX4, DUSP10, DUSP11, DUSP14, DUSP4, DVL3, DYDC2, DYNC1H1, DYNC2I2, DZANK1, DZIP3, E2F7, E2F8, EAF1, EAPP, EEA1, EEIG1, EFCAB7, EFHC1, EGR1, EGR2, EHF, EI24, EID2B, EIF2AK4, ELF3, EMSY, ENC1, ENKD1, ENTPD2, EPC1, EPG5, EPPK1, EPS8, EPS8L2, EPSTI1, ERAP2, ERI2, ESYT2, ETHE1, EXO1, EZH1, F11R, F2R, F8, FAM111A, FAM111B, FAM13B, FAM13C, FAM149A, FAM149B1, FAM161B, FAM168A, FAM174A, ZBED11, MIMS2, FAM50A, FAM53C, TSLIG3C, FANCE, FAS, FBXO16, FBXO22, FBXO31, FBXO8, FBXO9, FBXW7, FCRLA, FDX2, FDXR, FEZ1, FGD3, FHL2, FITM2, FLCN, FLT3LG, FLYWCH1, FNIP1, FNIP2, FNTB, FOSL2, FRAT1, FRG1, FRMD8, FRS2, FTH1, FUCA1, GAB1, GABARAP, GABARAPL2, GABBR2, GADD45A, GAMT, GASK1B, GATAD1, GBP1, GBP3, GCA, GCC2, GCH1, GCHFR, GDAP1, GDF15, GGCT, GGT1, GIMAP2, GINS4, GIT2, GKAP1, GLE1, GLMP, GLT8D1, GLTP, GM2A, GNAQ, GNB2, GNG4, GNPDA1 (PMID 23649840)
- GNS, GOLGA2P5, GOLGB1, GPATCH2, GPATCH2L, GPCPD1, GPR132, GPR155, GPR15LG, GPR19, GPR87, GPX1, GPX7, GRHL3, GRIN2C, GRN, GRP, GSDME, GSK3B, GSS, GSTA1, GTF2B, GTPBP1, GTPBP2, GUSB, GXYLT1, H2AC17, H4C6, HACE1, HBP1, HCAR3, HCFC2, HECA, HECTD4, HELZ, HERPUD2, HHAT, HINFP, HINT3, HIPK3, HLF, HMGCL, HMOX1, HOOK2, HOXB7, HOXC6, HRAS, HSD17B12, HSDL2, HSPBAP1, HYCC2, IAH1, ICOSLG, IER5L, IFI16, IFI35, IFI44L, IFIH1, IFIT2, IFIT3, IFNG, IFRD1, IFT20, IFT22, IFT43, IFT70B, IGBP1, IGDCC4, IGF1R, IKBIP, IL10RA, IL12RB1, IL13RA1, IL15, IL1RAP, IL21R, IL23A, IL36G, IL4R, ILDR1, ING4, INHBE, INPP1, INSM1, INTU, IP6K2, IP6K3, KLHL27, IQGAP3, IRAG2, IRAK2, IRF1, IRF5, IRF7, IRF9, IRS2, ISCU, ISG15, ITFG1, ITGAM, ITGAV, ITM2A, ITPKC, ITPRIPL2, ITSN2, JAG1, JAK2, JMY, AJUBA, JUN, KAT2B, KCNJ2, KCNN3, KCTD11, KDM6A, KEL, KHDRBS1, KIDINS220, KLF10, KLHL12, KLHL15, KLHL24, KLHL28, KLHL7, KLK1, KMT5B, KPNA1, KRABD4, KRT17, KRTAP19-1, LAMP3, LAMTOR3, LAPTM5, LATS2, LCAT, LCE1B, LCE1E, LCN15, LCOR, LDAF1, LDB1, LDLRAD4, LETMD1, LIF, LIG1, LIMK2, LIN37, LINC01588, LINS1, LITAF (PMID 23649840)
- LMBRD2, LMNA, LNPEP, LNX2, LPXN, LRIF1, LRP10, LRPAP1, LRRC57, LRRK2, LSM11, LY96, LYRM1, LYSMD3, LYST, LYZL4, MAB21L3, MACO1, MAD1L1, MAGED2, MAK, MAML3, MAP1LC3B, MAP3K12, MAP4K4, MAPK1, MAPK11, MAPKAP1, MARCHF2, MARCHF8, MAT1A, MBD5, MBD6, MBNL2, MCC, SAXO6, MDM2, MDM4, MED10, MED19, MED20, MED23, MED6, MEST, METRNL, METTL14, MFGE8, MGME1, MIB2, MICA, MICALL1, MICALL2, MID1IP1, MIER3, MINDY3, MKRN1, MLF2, MMP8, MMUT, MNS1, MOB1B, MOK, MON2, MORC3, MORN2, MOSPD1, MR1, MRPL39, MRPL49, MS4A7, MSI2, MSRB2, MTHFSD, MTNAP1, MTO1, MUC19, MUC2, MUC5AC, MVP, MXD1, MXD4, MXI1, MYBL1, MYBPC2, MYH11, MYNN, MYO1A, MYO6, N4BP1, N4BP2, N4BP2L1, N4BP2L2, NAA38, NADSYN1, NAGK, NAPB, NAT1, NBEAP1, NBPF1, NBR1, NCEH1, NCF4, NCOA4, NCR3LG1, NECTIN4, NEDD1, NEIL3, NEK8, NEMP1, NEU1, NEURL3, NFAT5, NFYC, NHLRC3, NHS, NID1, NINJ1, NIPAL3, NLGN4X, NLRC3, NLRX1, NOL3, NOL4L, NOPCHAP1, NOTCH1, NPC2, NPEPL1, NPL, NQO1, NR1D2, NT5E, NTAN1, NTPCR, NUCB2, NUDT13, NUDT15, NUPR1, NUSAP1, OARD1, OAS2, OCRL, ODF2L, OGA, OGFRL1, OLAH, OPTN, ORAI3, OSBPL2, OSCP1, OSER1 (PMID 23649840)
- OSR2, OSTM1, OTUD1, P2RX4, P4HTM, PABIR3, PACSIN2, PAG1, PAIP2, PALB2, PANK1, PANK2, PANX1, PAPLN, PARP10, PARP14, PARP16, PARP9, PBLD, PBXIP1, PCBP4, PCMTD1, PCNP, PCNX2, PDE4B, PDE6D, PDLIM1, PEA15, PGAP1, PGBD1, PGBD2, PGF, PGPEP1, PHC1, PHC3, PHF1, PHF11, PHF20L1, PHF21A, PHLDA3, PHLDB3, PHPT1, PHYH, PIAS3, PIDD1, PIGH, PIK3R3, PIP4K2C, PKD1L2, PLA1A, PLA2G15, PLAAT4, PLAC8, PLCG1, PLCXD2, PLD3, PLEKHA8, PLEKHF1, PLEKHM2, PLEKHM3, PLEKHO2, PLGLB2, PLIN2, PLK3, PLPP6, PLXNB2, PMAIP1, PML, PNISR, PNPLA8, PNRC1, POLH, POLR3GL, POMZP3, POU2F2, PPCDC, PPL, PPM1A, PPM1D, PPP1R15A, PPP2CB, PPP4R3A, PPY, PREPL, PRICKLE2, PRKAB1, PRKAB2, PRKACA, PRKD2, PRKX, PRKY, PRNP, PRODH, PROM1, PRR14, PRRC2B, PRRG4, PRXL2A, PSAP, PSMC3IP, PSME4, PSPC1, PSPH, PTAFR, PTBP3, PTEN, PTP4A1, PTPN22, PTPRE, PTRH1, PXDN, PXK, PXT1, PYHIN1, QDPR, RAB21, RAB23, RAB27A, RAB2B, RAB30, RAB33B, RAB39B, RABGAP1, RAD51AP1, RAD51C, RAD51D, RAD52, RAD9B, RALA, RALGAPB, RALGDS, RANBP10, RAP2B, RASAL1, RASEF, RASSF1, RB1, RBL2, RBM18, RBM22, RBM38, RBM41, RBM43, RBM4B, RBMX2, RCBTB2, RDX, RELL1, RETREG3, RETSAT (PMID 23649840)
- REV3L, REXO2, RFC1, RFESD, RFK, RFNG, RFX3, RFX7, RGS16, RHBDD2, RHEBL1, RIN2, RIOK3, RIT1, RMI2, RMP24, RNASE4, RND3, RNF114, RNF13, RNF14, RNF146, RNF168, RNF19B, RNF24, RNPEP, RP9, RP9P, RPL23AP7, RPL37, RPP30, RPS27L, RPS6KA1, RPS6KA5, RRAGC, RRM2B, RSF1, RTL9, RTN1, RTP4, RTTN, RUFY2, SAC3D1, SARS1, SAT1, SAT2, SBF2, SBK1, SCAF11, SCAI, SCIN, SCPEP1, SCRIB, SCYL2, SDC1, SDCBP, SDSL, SEC22A, SEC31A, SEC61A1, SEL1L3, SENP1, SENP8, SEPTIN8, SERAC1, SERINC1, SERINC5, SERPINB10, SERPINB8, SERPINE1, SERTAD1, SERTAD2, SESN1, SESN2, SETDB2, SF3B6, SFN, SGK1, SGO1, SH3BGR, SIAE, SIDT2, SIGLEC5, SIL1, SIPA1L2, SIRT2, SIRT4, SKA1, SLAMF7, SLC1A4, SLC22A5, SLC25A45, SLC2A13, SLC2A5, SLC30A1, SLC31A2, SLC35D1, SLC35E3, SLC35E4, SLC35G1, SLC38A2, SLC38A9, SLC3A2, SLC44A5, SLC46A1, SLC49A4, SLC60A1, SLC6A13, SLC7A11, SLC7A6, SLF1, SLFN13, SLU7, SMAD3, SMAD5, SMAD7, SMARCA1, SMARCE1, SMCR8, SMTN, SMURF2, SMYD4, SNAP29, SNHG10, SNHG32, SNHG8, SNRK, SNRNP27, SNRNP48, SNTB2, SNX16, SNX2, SOCS4, SORBS1, SORCS2, SOS2, SOX4, SP140L, SPACA9, SPARCL1, SPATA7, SPATS2, SPICE1, SPIN4, SPRTN, SPRYD7, SPSB3, SPTSSA, SQSTM1, SRA1 (PMID 23649840)
- SRGAP2C, SRSF8, SSH1, SSH2, ST20-AS1, STAG3L4, STARD10, STARD5, STARD9, STAT1, STAT2, STAT3, STING1, STK10, STK17A, STOM, STON2, STOX2, STRA6, STRADA, STX12, STX16, STX3, STX5, STX6, STXBP3, SUGCT, SULF2, SULT1A1, SUPT7L, SYCE2, SYF2, SYNE1, SYNE2, SYNJ1, SYNJ2BP, TAB3, TAF3, TANC1, TANK, TAP1, TAPT1, TAX1BP3, TBC1D2B, TBK1, TBL1Y, TBX15, TCAIM, TCF19, TCP11L1, TEP1, TEPSIN, TEX9, TFDP2, TFE3, TFEC, TGFBR1, TGS1, THAP10, THAP9, TIGAR, TIGD7, TK1, TLE4, TM7SF3, TMBIM1, TMEM107, TMEM131, TMEM14C, TMEM163, TMEM168, TMEM185B, TMEM237, TMEM242, TMEM263, CDC50A, TMEM59, TMEM63A, TMEM65, TMEM67, TMEM68, TMEM79, TMF1, TMTC3, TNC, TNFAIP3, TNFAIP6, TNFRSF10A, TNFRSF10B, TNFRSF10D, TNFRSF14, TNFRSF1A, TNFSF10, TNFSF4, TNKS, TNKS2, TNN, TOB1, TOGARAM1, TOPORS, TOR1A, TOX4, TP53I3, TP53INP1, TP53INP2, TP53TG1, TPCN2, TPP1, TRAC, IFT54, TRAF3IP2-AS1, TRAF4, TRAFD1, TRAIP, TRAPPC10, TRAPPC2, TRIAP1, TRIB3, TRIM22, TRIM24, TRIM26, TRIM32, TRIM35, TRIM38, TRIM4, TRIM68, TRIM8, TRIOBP, TRIP6, TRIQK, TRPM7, TRPV2, TSC22D3, TSGA10, TSPAN14, TSPAN33, TST, TTBK2, TTC17, TTC23, TTC33, TTC9C, TTTY15, TTYH3, TULP3, TUSC2, TXLNA, TXNIP, TXNL4B, TYMS (PMID 23649840)
- UAP1L1, UBALD2, UBE2A, UBE2B, UBE2H, UBR2, UBR5, UBR7, UFM1, UGT2B17, ULK4, UNC119B, UNC13A, UPF3B, USP15, USP30, USP31, USP37, USP49, UTRN, VAMP4, VAMP8, VANGL2, VAPB, VIM, VIPAS39, VPS13C, CHMP3, VPS33B, VPS35, VPS45, WARS1, WASF2, WASH3P, WASHC3, WDFY1, WDR19, WDR33, WDR45, WDR47, WDR59, WDSUB1, WFDC5, WHAMM, WHR1, WHRN, WWP1, WWTR1, XAF1, XKR6, XPC, YAP1, YIPF5, YPEL2, YPEL5, ZBTB21, ZBTB34, ZBTB4, ZBTB46, ZBTB5, ZBTB8A, ZC3H12C, ZC3H6, ZC3H7A, ZC3H8, ZC3HAV1, ZCCHC10, ZFAND2A, ZFP36L1, ZFP62, ZFP90, ZFTRAF1, ZFYVE1, ZFYVE16, ZGRF1, ZKSCAN5, ZMAT3, ZMYM1, ZMYM5, ZNF107, ZNF132, ZNF136, ZNF138, ZNF140, ZNF16, ZNF175, ZNF182, ZNF184, ZNF195, ZNF197, ZNF200, ZNF211, ZNF212, ZNF222, ZNF224, ZNF225, ZNF226, ZNF227, ZNF250, ZNF253, ZNF257, ZNF260, ZNF264, ZNF266, ZNF268, ZNF273, ZNF274, ZNF275, ZNF277, ZNF302, ZNF304, ZNF319, ZNF322, ZNF324, ZNF337, ZNF343, ZNF350, ZNF354A, ZNF367, ZNF37A, ZNF37BP, ZNF383, ZNF419, ZNF420, ZNF430, ZNF432, ZNF436, ZNF441, ZNF451, ZNF473, ZNF479, ZNF506, ZNF519, ZNF532, ZNF548, ZNF550, ZNF551, ZNF557, ZNF559, ZNF561, ZNF564, ZNF567, ZNF569, ZNF624, ZNF627, ZNF641, ZNF654, ZNF655, ZNF671, ZNF672 (PMID 23649840)
- ZNF675, ZNF678, ZNF680, ZNF684, ZNF697, ZNF7, ZNF708, ZNF746, ZNF75A, ZNF765, ZNF766, ZNF767P, ZNF776, ZNF782, ZNF79, ZNF805, ZNF81, ZNF84, ZNF862, ZNF91, ZNF92, ZNF93, ZNFX1, ZRSR2, ZSCAN12, ZSCAN16, ZSCAN2, ZSCAN21, ZSCAN26, ZSCAN4, ZSCAN9, ZSWIM6, ZXDB (PMID 23649840)
- MPG (PMID 21071726)

Ethyl Methanesulfonate results in decreased expression of mRNA:
- AARSD1, ABCC4, ABCE1, ABCF2, ABHD6, ABLIM1, ACACA, ACADSB, ACLY, ACSL1, ACSL3, ACSL4, ACTR3, ACTR3B, ADAT2, ADK, ADNP, AFDN, AFG2B, AGFG1, AGPAT3, AGPS, AK2, AKAP1, ALDH18A1, ALDH1A1, ALDOA, ALDOC, ALG14, ALOX5AP, AMD1, ANAPC1, ANAPC7, ANK2, ANKDD1A, ANKRD13C, ANKRD16, ANKRD37, ANOS1, ANP32A, ANP32E, ANTKMT, ANXA1, AP3M2, APBA1, API5, APOL1, APRT, ARHGAP15, ARHGAP18, ARHGAP5, ARHGDIA, ARID1B, ARID2, ARSB, ASB13, ASMTL, ASPH, ASPHD2, ATE1, ATP5F1D, ATP5MC1, ATP8A1, ATXN1, ATXN10, AUH, B3GLCT, BAG2, BANK1, BATF3, BCAT1, BCCIP, BCHE, BCKDHB, BCL11B, BCL2A1, BCL2L10, BCLAF1, BDH1, BEND3, BHLHE22, BNIP3, BOP1, BPNT2, BPTF, BRWD3, BTBD7, BUB1, BZW2, PRMT2IP, IL40, C1GALT1C1, CABLES1, CALML4, CALN1, CALU, CAMK2D, CAMKK2, CAMKMT, CAPN6, CARM1, CARNMT1, CAV1, CBX3, CCDC138, CCDC198, CCDC50, CCDC85B, CCL22, CCL4, CCR2, CCR5, CCT6A, CD22, CD300A, CD302, CD320, CD58, CD69, CD79A, CDK19, CDK5R1, CDK6, CDKAL1, XTBD1, CDV3, CELF2, CENPV, CEP128, CFL2, CHAC2, CHD7, CHL1, CHML, CHST2, CHST4, CISD1, CISD2, CISD3, CLASP2, CLEC2D, CLMN, CMAHP, CMSS1, CNKSR2, CNOT7, CNOT9, COA7, COL1A1, COL6A3 (PMID 23649840)
- COMMD10, COPS8, COQ2, COTL1, COX20, CPED1, CPSF6, CRACR2A, CREB1, CREB5, CRLS1, CSNK2A1, CTDSP1, CUL4A, CUTC, CXCR3, CYB5B, CYP2E1, CYP51A1, CYSLTR1, CYTIP, DANCR, DCAF1, DDHD1, DDN, DDR2, DDX10, DDX18, DDX46, DDX5, DEPDC1B, DESI1, DHCR24, DHCR7, DHX37, DHX9, DICER1, DIMT1, DIPK1A, DKC1, DLAT, DLD, DLGAP1, DMAC1, DMKN, DNAAF2, DNAJC10, DNASE1L3, DNTTIP2, DPAGT1, DPH2, DPH6, DPP4, DPP7, DPYD, DTD1, DTD2, DUS2, DUSP22, DYNLT2, E2F5, EBNA1BP2, EBP, ECE2, EEF1E1, EEF2K, EFCAB3, EGLN1, EIF3B, EIF4A1, EIF4E, EIF4E2, EIF5A, EIF5B, ELFN1, ELK4, ELMO1, ELOVL6, ELP2, ENDOD1, ENOSF1, ENSA, ENTPD1, EOMES, EPB41L2, EPHA3, EPHB1, EPOP, ERGIC1, ERICH3, ERO1A, ESF1, EVI2B, EXOSC2, EXOSC4, EXOSC5, EXTL2, FABP5, FAM117B, FAM162A, MIMS1, FAM216A, FAM76B, FAM81A, TSLIG3A, FANCF, FAR2, FARS2, FARSA, FASN, FASTKD3, FBXL4, FCAMR, FCER2, FCRL2, FCRLB, FDFT1, FDPS, FDXACB1, FFAR2, FH, FHIT, FILIP1, FJX1, FKBP4, FNBP1, FRY, FSD1L, FTSJ1, FUS, FUT4, GADD45B, GALNT7, GART, GAS2, GATM, GBP6, GCNT2, GCSH, GEMIN4, GEMIN5, GEMIN7, GFUS, GIMAP8, GLCCI1, GLDC, GMDS, GNAS, GNAZ, GNB1L (PMID 23649840)
- GNG7, GNL3, GNL3L, GOLM1, GOSR2, GPR18, GPR180, GPR183, GPR63, GRAP2, GRIN2A, GRPEL1, GSPT1, GTF2E2, GTF2H2B, H1-2, H2BC9, H4C4, HBB, HBD, HDAC4, HDAC9, HDHD5, HEATR1, HEATR3, HECW2, HEMK2, HES1, HGH1, HHEX, HHLA2, HK2, HLA-DMB, HLA-DPA1, HLA-DRB4, HMBS, HMGA1, HMGA2, HMGB1, HMGCR, HMGCS1, HMGN5, HNF4G, HNRNPA3, HNRNPC, HNRNPD, HNRNPDL, HNRNPR, HNRNPU, HOMER1, HPDL, HSP90B1, HSPA14, HSPA8, HSPD1, HSPE1, HTR6, HVCN1, IDH1, IDI1, IER2, IFRD2, IGHG1, IGHM, IGKC, IKZF1, IKZF2, IL12A, IL17RB, IL18R1, IL1R2, IMMP2L, IMP3, IMP4, IMPA2, ING5, INSIG1, INTS10, INTS13, INTS5, IPO11, IPO4, IQGAP2, IRF4, ISG20L2, ITGA4, ITGB3, ITGB8, JCHAIN, KCMF1, KCNQ5, KCTD15, KCTD3, KICS2, KLF12, KLHL14, KLHL29, KLHL5, KPNA3, KRI1, LAMB1, LARP1B, LAT2, LBHD1, LCP2, LDHA, LDLR, LDLRAP1, LGR4, LIG3, LILRB1, LIN28B, LMBR1, LONRF1, LPAR1, LPCAT1, LRBA, LRIG1, LRP8, LRPPRC, LRRC20, LRRC8C, LRRFIP1, LSS, LTO1, LTV1, LY75, LY86, LYAR, MACIR, MAK16, MAN1A1, MAP2K1, MAP3K5, MAP3K8, MAP4, MARS2, MARVELD2, MAT2A, MATR3, MBLAC2, MCTP1, MDN1, ME2, MED11, MEF2C, METAP1D, METAP2, METTL1, METTL21A (PMID 23649840)
- MGLL, MIOS, MIPEP, MLKL, MLX, MMAA, MMAB, MMACHC, MOGS, MPI, MRPL12, MRPL14, MRPL19, MRPL24, MRPL35, MRPL50, MRPL54, MRPL57, MRPS12, MRPS28, MRPS34, MRTO4, MSC, MSMO1, MSR1, MSRB1, MSTO1, MTAP, MTDH, MTFR1, MTHFD1L, MTHFD2L, MTMR4, MTREX, MVD, MYC, MYL12A, MYLIP, MYO3B, MZB1, NAA15, NAA50, NADK2, NAP1L1, NARS2, NAT10, NCAPH, NCBP1, NDC1, NDUFAF3, NFE2L3, NFIB, NFYA, NIF3L1, NINJ2, NIP7, NIPSNAP2, NLN, NME3, NME4, NOL10, NOL6, NOLC1, NOP16, NOP58, NR2F1, NR2F2, NREP, NRN1, NRROS, NSDHL, NSUN2, NTHL1, NTM, NTRK3, NUDCD1, NUDT3, NUFIP1, NUFIP2, NUP35, NUP88, NUS1, NUS1P3, OGFOD3, OPA3, OPN3, ORC2, P2RX5, PABPC4, PAGR1, PAICS, PAK1IP1, PALS2, PAM, PANK3, PAPOLA, PBX1, PCIF1, PCYT2, PDAP1, PDCD2L, PDE3B, PDE4A, PDHB, PDIA6, PDK1, PDP2, PEG10, PEMT, PFAS, PFKFB4, PFKP, PGAM5, PGK1, PGM1, PGP, PHB1, PHF23, PHLDA1, PHLDB2, PIEZO2, PIGM, PIK3CD, PKNOX1, PLAGL1, PLCB1, PLOD2, PLPPR1, PLXNC1, PM20D2, PMM2, PMS1, PNO1, PNPT1, POFUT4, POGK, POLR1B, POLR1G, POLR3B, POLR3E, POLR3G, POLR3H, PPA2, PPAN, PPAT, PPP1R14B, PPP3CB, PPP4R3B, PPRC1, PREP (PMID 23649840)
- PREX1, PRICKLE1, PRKCB, PRLR, PRMT1, PRMT3, PRMT6, PRPF31, PRRX1, PSMD1, PSMD11, PSMD12, PSME3, PSMG4, PTGR2, PTK2, PTP4A2, PTPRC, PTPRN2, PUS1, PUS7, PUS7L, PVRIG, PWP2, PXYLP1, PYCR1, PYCR3, PYM1, QKI, QTMAN, QTRT2, RAB20, RAB33A, RAB3D, RABEP1, RABEPK, RABGAP1L, RAD23B, RAP1A, RASA3, RASA4, RBM12, RBM25, RBM3, RCAN2, REPS2, RGS13, RGS2, RIOX2, RIPOR2, RNASEH1, RNASEH2C, RNASET2, RNF126, RNF145, ROBO1, ROR1, RPAIN, RPL5, RPL7, RPRD1A, RRP15, RRP7A, RRS1, RSBN1, RSKR, RSU1, RTN4IP1, RUVBL1, RWDD1, SACM1L, SCD, SCFD2, SCLT1, SCLY, SCO2, SDF2L1, SEC23IP, SEC24A, SEC62, SECISBP2, SEH1L, SELL, SEMA6D, SEPHS1, SEPTIN6, SERBP1, SETBP1, SETD6, SF3B5, SFXN4, SGMS2, SH3PXD2A, SH3RF1, SHB, SIAH2, SIRPD, SKIL, SLC12A2, SLC16A1, SLC16A14, SLC16A6, SLC16A9, SLC17A9, SLC19A1, SLC25A15, SLC25A32, SLC25A37, SLC25A43, SLC27A5, SLC29A2, SLC2A1, SLC31A1, SLC33A2, SLC35F3, SLC38A5, SLC39A10, SLC39A4, SLC4A7, SLC51B, SLC7A5, SLCO4A1, SLCO4C1, SLCO5A1, SLF2, SLMAP, SMARCA4, SMYD2, SMYD3, SNHG10, SNHG12, SNHG3, SNHG4, SNHG9, SNORA21, SNORD89, SNRPA1, SNRPD1, SNU13, SNX25, SNX5, SPART, SPATA24, SPATS2L, SPCS2, SPON2, SPRY2, SQLE, SRD5A3, SREBF1 (PMID 23649840)
- SRI, SRM, SRR, SRSF1, SRSF11, SRSF2, SRSF3, SS18L2, SSB, SSTR2, ST3GAL1, ST3GAL6, ST6GAL1, ST7, ST8SIA4, STAMBPL1, STAU2, STC1, STEAP1, STIP1, STS, SUB1, SUCLG2, SUMO1, SUN1, SUV39H2, SYNCRIP, TACC2, TAF5L, TAGAP, TANK, TARBP1, TASOR2, TBC1D27P, TBL1XR1, TBL2, TBL3, TCF3, TCF4, TDP1, TDRD9, TERT, TFB2M, THADA, THAP4, THEM4, THNSL1, TIGD1, TIMM13, TIMM17A, TINAG, TJP2, TLCD3A, TLR10, TLR4, TM9SF3, TMEFF2, TMEM147, TMEM156, TMEM177, TMEM200A, TMEM223, TMEM97, TMPO, TMTC1, TMTC4, TMX3, TNF, TNFRSF13B, TNFRSF17, TNFRSF19, TNFRSF8, TNIK, TNS3, TOMM22, TP63, TPCN1, TPD52, TPM3, TRAF3, TRDMT1, TRERF1, TRIB1, TRIM31, TRIP13, TRMT10C, TSC22D1, TSC22D2, TSEN2, TSFM, TSPAN12, TSR1, TTC27, EMC2, TTC39C, TTLL12, TWF1, TWNK, TXLNG, U2SURP, UBAP2L, UBE2G1, UBE2G2, UBE2J1, UBE2K, UBE3D, UCHL5, UNC13C, URB2, USP24, USP3, USP7, UST, UTP15, UTP18, UTP20, UTP25, UTP6, VARS1, VCAM1, VKORC1L1, VPS13A, VPS13B, WDFY4, WDR12, WDR18, WDR3, WDR36, WDR4, WDR46, WDR72, WDR77, WDR89, WNT10A, WWC1, WWOX, XIRP2, XXYLT1, YRDC, YWHAE, ZBTB24, ZBTB32, ZC3HAV1L, ZCCHC2, ZCCHC7, ZDHHC2, ZFAS1, ZNF593, ZNF804A, ZNHIT6 (PMID 23649840)
- ZNRD2, ZRANB3 (PMID 23649840)
- BLM, CCDC51, CHAF1A, CHAF1B, CPT2, FOXJ2, FZD1, GCH1, HBP1, ID3, INTS15, KIF20A, KLF6, LHX2, LRRC47, MCM10, MPZL1, MRM2, MSH6, ORAI3, PALB2, PELO, PUS3, RAP2B, RBM34, RFC1, RNF113A, SDHAF1, SGK1, SLBP, TFEC, TIPIN, TMEM185B, TOR1A, TRIM26, TRIM32, TRIM38, UTP3, ZBED1, ZFP36L1, ZNF202, ZNF45, ZNF544 (PMID 24211769)
- XRCC1 (PMID 21071726)

Ethyl Methanesulfonate results in increased mutagenesis of protein:
- CD59 (PMID 17045307)
- PIGA (PMID 38823534)

Ethyl Methanesulfonate results in increased expression of protein:
- H2AX (PMID 35395335)

Ethyl Methanesulfonate results in increased activity of protein:
- HSF1 (PMID 34170685)

Interactions in context:
- MPG protein affects the susceptibility to Ethyl Methanesulfonate (PMID 21071726)
- MPG protein results in increased susceptibility to Ethyl Methanesulfonate (PMID 34196753)

Effects on cell and tissue processes:
- Ethyl Methanesulfonate results in decreased cellular metabolic process, in Liver, Cell Line, Tumor (PMID 38823534)
- Ethyl Methanesulfonate results in decreased cellular metabolic process, in Hep G2 Cells (PMID 38823534)
- [MPG protein results in increased susceptibility to Ethyl Methanesulfonate] which results in increased DNA catabolic process, in Lymphoid Progenitor Cells, Cell Line, Tumor (PMID 34196753)
- Ethyl Methanesulfonate affects DNA repair, in Spleen, Leukocytes, Cell Line (PMID 23649840)
- Ethyl Methanesulfonate results in increased micronucleus organization, in Liver, Cell Line, Tumor (PMID 33057863, 38823534)
- [Ethyl Methanesulfonate results in increased micronucleus organization] which results in decreased expression of CENPB protein, in Liver, Cell Line, Tumor (PMID 38823534)
- Ethyl Methanesulfonate affects negative regulation of cell population proliferation, in Spleen, Leukocytes, Cell Line (PMID 23649840)
- Ethyl Methanesulfonate results in increased negative regulation of cell population proliferation, in Lymphoid Progenitor Cells, Cell Line, Tumor (PMID 34196753)
- Ethyl Methanesulfonate affects positive regulation of cell death, in Spleen, Leukocytes, Cell Line (PMID 23649840)
